octylphenol
Mus musculus, Comparative Toxicogenomics Database, MeSH C474055

Octylphenol results in decreased expression of mRNA:
- Calm2, Gata4, Ly6e, Mylk3, Rbp4, Ryr2, Tbx20, Tnni3, Trpv2 (PMID 31566189)
- Atp2b1, Atp7a, Heph, Slc31a1 (PMID 27690074)
- S100g, Trpv5, Trpv6 (PMID 23142789)
- Fkbp1b, Nos2 (PMID 29935216)
- Adipoq (PMID 18417718)

Octylphenol results in increased expression of mRNA:
- Bcl2, Bcl2l1, Esr1, Esr2, Il1a, Mafa, Neurod1, Nfkbia, Pdx1, Tnf (PMID 24781736)
- Atf4, Ddit3, Hspa5 (PMID 36277366)
- Lep, Retn (PMID 18417718)
- Pgr (PMID 31566189)
- S100g (PMID 15509668)
- Slc2a4 (PMID 29935216)

Octylphenol results in decreased expression of protein:
- Atp2b1, Atp7a, Slc31a1 (PMID 27690074)
- S100g, Trpv5, Trpv6 (PMID 23142789)
- Adipoq, Lep (PMID 18417718)
- Trpv2 (PMID 31566189)

Octylphenol results in increased expression of protein:
- Bcl2 (PMID 24781736)
- Pgr (PMID 31566189)
- S100g (PMID 15509668)

Octylphenol results in increased activity of protein:
- Esr1, Map2k1 (PMID 18417718)

Octylphenol results in increased phosphorylation of protein:
- Mapk1, Mapk3 (PMID 18417718)

Octylphenol results in increased secretion of protein:
- Ins1 (PMID 29935216)

Octylphenol results in decreased degradation of mRNA:
- Retn (PMID 18417718)

Octylphenol results in decreased degradation of protein:
- Retn (PMID 18417718)

Interactions in context:
- [octylphenol co-treated with Streptozocin] results in decreased expression of ATP2A2 mRNA (PMID 29935216)
- [Streptozocin co-treated with octylphenol] results in decreased expression of ATP2A3 mRNA (PMID 29935216)
- [Streptozocin co-treated with octylphenol] results in increased expression of ATP2B1 mRNA (PMID 29935216)
- octylphenol promotes the reaction [Streptozocin results in decreased expression of BCL2 protein] (PMID 24781736)
- [Streptozocin co-treated with octylphenol] results in increased expression of BCL2 mRNA (PMID 24781736)
- [octylphenol co-treated with Streptozocin] results in decreased expression of CACNA1C mRNA (PMID 29935216)
- Mifepristone inhibits the reaction [octylphenol results in decreased expression of CALM2 mRNA] (PMID 31566189)
- [Streptozocin co-treated with octylphenol] results in increased expression of CASP3 mRNA (PMID 29935216)
- [Streptozocin co-treated with octylphenol] results in increased expression of DDIT3 mRNA (PMID 29935216)
- [Streptozocin co-treated with octylphenol] results in increased expression of DDIT3 protein (PMID 29935216)
- [Diethylhexyl Phthalate co-treated with Dibutyl Phthalate co-treated with butylbenzyl phthalate co-treated with nonylphenol co-treated with octylphenol] results in increased expression of DICER1 mRNA (PMID 33086190)
- [Diethylhexyl Phthalate co-treated with Dibutyl Phthalate co-treated with butylbenzyl phthalate co-treated with nonylphenol co-treated with octylphenol] results in increased expression of DROSHA mRNA (PMID 33086190)
- [Diethylhexyl Phthalate co-treated with Dibutyl Phthalate co-treated with butylbenzyl phthalate co-treated with nonylphenol co-treated with octylphenol] results in increased expression of DROSHA protein (PMID 33086190)
- Fulvestrant inhibits the reaction [octylphenol results in increased activity of ESR1 protein] (PMID 18417718)
- octylphenol inhibits the reaction [Streptozocin results in decreased expression of ESR1 mRNA] (PMID 24781736)
- octylphenol inhibits the reaction [Streptozocin results in decreased expression of ESR2 mRNA] (PMID 24781736)
- Streptozocin promotes the reaction [octylphenol results in decreased expression of FKBP1B mRNA] (PMID 29935216)
- Mifepristone inhibits the reaction [octylphenol results in decreased expression of GATA4 mRNA] (PMID 31566189)
- [octylphenol co-treated with Streptozocin] results in decreased expression of IAPP mRNA (PMID 29935216)
- [Streptozocin co-treated with octylphenol] results in increased expression of IL1A mRNA (PMID 24781736)
- octylphenol inhibits the reaction [Streptozocin results in decreased secretion of INS1 protein] (PMID 29935216)
- [Streptozocin co-treated with octylphenol] results in decreased expression of IRS2 mRNA (PMID 29935216)
- [octylphenol co-treated with Streptozocin] results in increased expression of ITPR3 mRNA (PMID 29935216)
- Mifepristone inhibits the reaction [octylphenol results in decreased expression of LY6E mRNA] (PMID 31566189)
- octylphenol inhibits the reaction [Streptozocin results in decreased expression of MAFA mRNA] (PMID 24781736)
- U 0126 inhibits the reaction [octylphenol results in increased activity of MAP2K1 protein] (PMID 18417718)
- Fulvestrant inhibits the reaction [octylphenol results in increased phosphorylation of MAPK1 protein] (PMID 18417718)
- U 0126 inhibits the reaction [octylphenol results in increased phosphorylation of MAPK1 protein] (PMID 18417718)
- Fulvestrant inhibits the reaction [octylphenol results in increased phosphorylation of MAPK3 protein] (PMID 18417718)
- U 0126 inhibits the reaction [octylphenol results in increased phosphorylation of MAPK3 protein] (PMID 18417718)
- [Diethylhexyl Phthalate co-treated with Dibutyl Phthalate co-treated with butylbenzyl phthalate co-treated with nonylphenol co-treated with octylphenol] results in increased expression of and results in increased cleavage of MIR200B (PMID 33086190)
- [Diethylhexyl Phthalate co-treated with Dibutyl Phthalate co-treated with butylbenzyl phthalate co-treated with nonylphenol co-treated with octylphenol] results in decreased expression of MIR203 (PMID 33086190)
- [Diethylhexyl Phthalate co-treated with Dibutyl Phthalate co-treated with butylbenzyl phthalate co-treated with nonylphenol co-treated with octylphenol] results in decreased expression of MIR221 (PMID 33086190)
- [Diethylhexyl Phthalate co-treated with Dibutyl Phthalate co-treated with butylbenzyl phthalate co-treated with nonylphenol co-treated with octylphenol] results in increased expression of and results in increased cleavage of MIR378A (PMID 33086190)
- [Diethylhexyl Phthalate co-treated with Dibutyl Phthalate co-treated with butylbenzyl phthalate co-treated with nonylphenol co-treated with octylphenol] results in increased expression of and results in increased cleavage of MIR503 (PMID 33086190)
- [Diethylhexyl Phthalate co-treated with Dibutyl Phthalate co-treated with butylbenzyl phthalate co-treated with nonylphenol co-treated with octylphenol] results in increased expression of and results in increased cleavage of MIR96 (PMID 33086190)
- Mifepristone inhibits the reaction [octylphenol results in decreased expression of MYLK3 mRNA] (PMID 31566189)
- octylphenol inhibits the reaction [Streptozocin results in decreased expression of NEUROD1 mRNA] (PMID 24781736)
- Streptozocin inhibits the reaction [octylphenol results in increased expression of NEUROD1 mRNA] (PMID 29935216)
- [octylphenol co-treated with Streptozocin] results in decreased expression of NOS2 protein (PMID 29935216)
- Streptozocin inhibits the reaction [octylphenol results in decreased expression of NOS2 mRNA] (PMID 29935216)
- octylphenol inhibits the reaction [Streptozocin results in decreased expression of PDX1 mRNA] (PMID 24781736)
- Mifepristone inhibits the reaction [octylphenol results in increased expression of PGR protein] (PMID 31566189)
- octylphenol inhibits the reaction [Progesterone results in increased expression of PGR mRNA] (PMID 31566189)
- Mifepristone inhibits the reaction [octylphenol results in decreased expression of RBP4 mRNA] (PMID 31566189)
- Fulvestrant inhibits the reaction [octylphenol results in increased expression of RETN mRNA] (PMID 18417718)
- octylphenol results in increased expression of and results in increased secretion of RETN protein (PMID 18417718)
- SB 203580 inhibits the reaction [octylphenol results in increased expression of RETN protein] (PMID 18417718)
- U 0126 inhibits the reaction [octylphenol results in increased expression of and results in increased secretion of RETN protein] (PMID 18417718)
- U 0126 inhibits the reaction [octylphenol results in increased expression of RETN mRNA] (PMID 18417718)
- Mifepristone inhibits the reaction [octylphenol results in decreased expression of RYR2 mRNA] (PMID 31566189)
- [octylphenol co-treated with Streptozocin] results in increased expression of RYR2 mRNA (PMID 29935216)
- Fulvestrant inhibits the reaction [octylphenol results in increased expression of S100G mRNA] (PMID 15509668)
- Fulvestrant inhibits the reaction [octylphenol results in increased expression of S100G protein] (PMID 15509668)
- Mifepristone inhibits the reaction [octylphenol results in increased expression of S100G mRNA] (PMID 15509668)
- Mifepristone inhibits the reaction [octylphenol results in increased expression of S100G protein] (PMID 15509668)
- Streptozocin inhibits the reaction [octylphenol results in increased expression of SLC2A4 mRNA] (PMID 29935216)
- Mifepristone inhibits the reaction [octylphenol results in decreased expression of TBX20 mRNA] (PMID 31566189)
- [Streptozocin co-treated with octylphenol] results in increased expression of TNF mRNA (PMID 24781736)
- Mifepristone inhibits the reaction [octylphenol results in decreased expression of TNNI3 mRNA] (PMID 31566189)
- Mifepristone inhibits the reaction [octylphenol results in decreased expression of TRPV2 mRNA] (PMID 31566189)
- Mifepristone inhibits the reaction [octylphenol results in decreased expression of TRPV2 protein] (PMID 31566189)

Effects on cell and tissue processes:
- [octylphenol co-treated with Streptozocin] affects calcium ion homeostasis, in Pancreas (PMID 29935216)
- octylphenol results in decreased calcium ion homeostasis, in Fetal Blood, Serum (PMID 27690074)
- [octylphenol results in decreased calcium ion homeostasis] which results in decreased abundance of Calcium, in Fetal Blood, Serum (PMID 27690074)
- octylphenol results in decreased cell growth, in Embryoid Bodies (PMID 36277366)
- Mifepristone inhibits the reaction [[octylphenol affects cellular calcium ion homeostasis] which results in decreased abundance of Calcium], in Myocytes, Cardiac, Cells, Cultured (PMID 31566189)
- octylphenol affects cellular calcium ion homeostasis, in Myocytes, Cardiac, Cells, Cultured (PMID 31566189)
- [octylphenol affects cellular calcium ion homeostasis] which results in decreased abundance of Calcium, in Myocytes, Cardiac, Cells, Cultured (PMID 31566189)
- octylphenol results in decreased cellular metabolic process, in Embryonic Stem Cells, Cell Line (PMID 36277366)
- octylphenol results in decreased cellular metabolic process, in 3T3 Cells (PMID 36277366)
- octylphenol results in decreased cellular metabolic process, in Embryoid Bodies (PMID 36277366)
- octylphenol results in decreased cellular response to insulin stimulus, in Pancreas (PMID 29935216)
- Streptozocin promotes the reaction [octylphenol results in decreased cellular response to insulin stimulus], in Pancreas (PMID 29935216)
- octylphenol results in decreased copper ion homeostasis, in Fetal Blood, Serum (PMID 27690074)
- [octylphenol results in decreased copper ion homeostasis] which results in decreased abundance of Copper, in Fetal Blood, Serum (PMID 27690074)
- octylphenol affects glucose homeostasis, in Blood (PMID 29935216)
- octylphenol promotes the reaction [Streptozocin affects glucose homeostasis], in Blood (PMID 29935216)
- octylphenol results in decreased heart contraction, in Myocytes, Cardiac, Cells, Cultured (PMID 31566189)
